TCM62 (SGD:S000000248)
GO-CAM causal activity model. Organism: Saccharomyces cerevisiae S288C.

Annotated activities:
- TCM62 acts in mitochondrial respiratory chain complex II assembly (input respiratory chain complex II (succinate dehydrogenase)) [PMID 9822678]
- TCM62 acts in chaperone-mediated protein complex assembly [PMID 9822678]
- TCM62 has obsolete unfolded protein binding [PMID 9822678]
Other statements:
- TCM62 (located in mitochondrial inner membrane) [PMID 9822678]
- TCM62 (located in mitochondrion) [PMID 24769239]